SynGO synapse annotation of Sgip1
Organism: Mus musculus
Type: Gene Ontology causal activity model
Rationale: Figure 1: SGIP1α (854AA protein isoform from SGIP1 gene) interacts with Syt1 as shown by GST-pull down assays show reverse-IP Figure 2: SGIP1α co-localized with SYT1 in cultured hippocampal neurons and SGIP1α shRNA knockdown caused selective defects in the internalization of Syt1.. Experimental description: M&M: "Primary rat hippocampal or cortical neurons derived from embryonic day 18 Sprague Dawley fetal rats of either sex were prepared as described previously" "We generated full-length SGIP1α (NM_001285852.1) by inserting additional amino acid sequence in GFP-SGIP1 template by PCR and then ligated into the XhoI-KpnI sites in HA-C1 vector and FLAG-C1 vector. By application of PCR site-directed mutagenesis, we prepared several SGIP1 mutation constructs: HA-SGIP1α-μHD (aa 550-854)" mouse sequence that is over-expressed (hence we annotate against mouse protein, not the rat host system); Q8VD37-6 is the 854AA isoform, and uniprot gave this isoform the synonym SGIP1alpha. antibody: Anti-SGIP1 was purchased from Sigma-Aldrich (Merck, Darmstadt, Germany)
Gene products: Sgip1

Annotated activities:
1. activity of Sgip1 [cell-based assay, confocal microscopy, direct assay, over expression analysis: PMID 31053155]
   occurs in: presynapse (part of hippocampal formation) [PMID 31053155]